Serotonin receptor 2 and ELK-SRF / GATA4 signaling (part 1 of 2)
Bos taurus pathway, WikiPathways WP3242
This pathway was inferred from Homo sapiens pathway WP732 with a 85.0% conversion rate.
Classified as: neuron; serotonin signaling pathway

This pathway depicts the downstream signaling of serotonin via receptors 2A, 2B, and 2C, resulting in the activation of ELK-SRF and GATA4.

Interactions:
- serotonin leads to 5HTR2B (dashed line; Regulation serotonin --+> HTR2B; 11487658 (CellType: neural) However, 5-HT has also been found to promote the development of enteric neurons and to enhance their extension of neurites by stimulating 5-HT 2B receptors (Fiorica-Howells et al., 2000 ).; PMID 11487658)
- HTR2C needs serotonin (dashed line; Regulation serotonin --+> HTR2C; 14988405 The 5-hydroxytryptamine type 2A (5-HT(2A)) receptor and the 5-HT(2C) receptor are closely related members of the G-protein-coupled receptors activated by serotonin that share very similar pharmacological profiles and cellular signaling pathways. 8626761 (CellLineName: 3T3) In related experiments with cells that stably overexpress 5-HT2aR, serotonin also increased PI turnover as well as the secretion of APPs, indicating that DNF is a nonselective agonist of both 5-HT2aR and 5-HT2cR (data not shown).; PMID 14988405, 8626761)
- HTR2A needs serotonin (Direct Regulation serotonin --+> HTR2A; 8808177 (Organ: blood vessel, CellType: neural) Stimulation of the 5-HT2A receptors by serotonin has been reported to exert an excitatory effect on neocortical neurons in rats and mice, to facilitate ischaemia-induced release of excitatory amino acids and to mediate the vasomotor constrictor component of the response of blood vessels to 5-HT. 5-HT2A receptor antagonists have, therefore, been proposed as potential protectants against the effects of cerebral ischaemia. 14654098 (Organ: hippocampal, CellType: neural) High doses of 5-HT also recruited both 5-HT2 and 5-HT3 receptors, causing an increase in the rate and amplitude of sIPSCs. cOA (1 microM), in the presence of Y 25130, failed to potentiate the 5-HT2 receptor induced enhancement of sIPSCs. 11157082 Since 5-HT enhances GABA release ( Liu and Alreja 1997 ), 5-HT2A receptor blockade of clozapine may directly reduce pallidal GABA release. 10431683 Mirtazapine is an atypical antidepressant with alpha 2 adrenergic antagonist and serotonin 5-HT2 and 5-HT3 receptor-blocking activity. 8627578 Neomycin (3 mM) inhibited maximal 5-HT-induced contraction by approximately 50% without inhibiting [3H]5-HT binding to 5-HT2A receptors. 9016798 (Tissue: crypt) Superfusing 5-HT (10 microM) in the bath solution increased both K+ and Cl- currents, which were antagonized by the presence of ketanserin (1 microM), a selective 5-HT2A antagonist, in the bath solution. 9272731 (Tissue: mesangia) The L-type channel blocker verapamil, however, dose-dependently (0.1-10 microM) and specifically inhibited 5-HT-elicited Ca2+ signals by interference with binding of 5-HT to 5-HT2A receptors. 5-HT-mediated Ca2+ release was reduced by 80% when protein kinase C was activated by the phorbolester TPA (0.1 microM).; PMID 8808177, 11157082, 14654098, 10431683, 8627578, 9016798, 9272731)
- 5HTR2B -- GNAQ (Binding GNAQ ---- HTR2B; 12810613 (Organ: heart) We have generated transgenic mice overexpressing the Gq-coupled 5-HT2B receptor specifically in heart. 12738797 (CellType: cardiomyocyte) Using cultured cardiomyocytes and 5-hydroxytryptamine (5-HT)2B-receptor knockout mice as an animal model of dilated cardiomyopathy, for the first time we show that serotonin via the Gq-coupled 5-HT2B-receptor protect cardiomyocytes against serum deprivation-induced apoptosis as manifested by DNA fragmentation, nuclear chromatin condensation, and TUNEL labeling.; PMID 12810613, 12738797)
- PLC needs GNAQ (DirectRegulation GNAQ --+> PLC; 12524221 The AT1 receptor coupled to Gq leads to phospholipase C (PLC) activation and, in turn, production of inositol-1,4,5-triphosphate (IP3) and diacylglycerol, followed by Ca2+ mobilization and protein kinase C (PKC) activation.; PMID 12524221)
- 1,4,5-Insp3 needs PLC (MolSynthesis PLC --+> 1,4,5-Insp3; 12917107 (Tissue: lens) Previous pharmacological evaluation of these sheep lens cultures indicated the presence of purinergic receptors ( 6 ); therefore, it was suspected that ATP activated a purinergic receptor-signaling pathway resulting in the activation of PLC generating IP3 and diacylglycerol. 11171588 As reported previously ( 1 ) an inhibitor of phospholipase C (PLC), U-73122 (2.5 أƒآƒأ‚آ¯أƒآ‚أ‚آ؟أƒآ‚أ‚آ½M), which inhibits IP3 production, significantly reduced spontaneous Ca2+ transients ( P < 0.05). 10199807 (Tissue: epithelia, CellLineName: cf) The P2Y2 receptor is a G protein-coupled receptor that activates the phospholipase C-dependent generation of inositol 1,4,5-trisphosphate and intracellular Ca2+ mobilization ( 5 , 35 ). 9973202 (CellLineName: H345) Binding of bombesin to its receptor in H345 cells is known to induce phospholipase C-mediated formation of the second messengers DAG and inositol 1,4,5-trisphosphate, which activate classic and novel isoforms of PKC and mobilize Ca 2+ , respectively (8 , 34 , 35) . 10706116 Activated phospholipase C metabolizes phosphatidylinositol bisphosphate to produce diacylglycerol and inositol 1,4,5-trisphosphate (7 , 8) . 16760378 (Organ: lung) PLC activation induces protein kinase C (PKC) activation and inositol 1,4,5-trisphosphate (IP 3 ) generation, which serve to increase intracellular Ca 2+ and sensitize and activate the cell's contractile machinery [ 19 , 20 ]. 12193412 (Organ: renal) Activation of phospholipase C increases the hydrolysis of PIP 2 to produce diacylglycerol and inositol 1,4,5-trisphosphate (IP 3 ). 9569230 (Tissue: glia) According to this model, mechanical stimulation of a cell activates both Ca2+-conducting channels, which allow the influx of extracellular Ca2+, and PLC, which generates IP3 in the stimulated cell.; PMID 12917107, 11171588, 10199807, 9973202, 10706116, 16760378, 12193412, 9569230)
- 1,4,5-Insp3 leads to ITPR1 (Direct Regulation 1,4,5-Insp3 --+> ITPR1; 11017917 (CellType: myocyte) IP3 releases Ca2+ from intracellular stores by opening specific Ca2+ channels (IP3R). 12621039 (Organ: cerebellar, CellType: Brain Stem, CellLineName: ng108-15) It has been reported that IP3 binding to the IP3R is not cooperative ( 31 , 33 ), and the same property holds true for the wild-type receptor and all of the mutant receptors except D1-223 expressed in R23-11 cells (Table I ).; PMID 11017917, 12621039)
- CALCIUM needs ITPR1 (MolTransport ITPR1 --+> CALCIUM; 10096607 Inositol 1,4,5-trisphosphate receptors (IP3R) are mediators of second messenger-induced intracellular calcium release. 12491767 IP3receptor (IP3R) works as an IP3 induced Ca2+ release channel and requires IP3 and Ca2+ as coagoinist. 7533300 (Tissue: skeletal muscle) Disrupting the IP3R-FKBP12 interaction increases Ca2+ flux through IP3R, an effect that is reversed by added FKBP12. 15201137 (Tissue: skeletal) Agonist-induced increase in gene expression and calcium release were blocked by the InsP(3)R inhibitors 2-aminoethoxydiphenyl borate and xestospongin C.; PMID 10096607, 12491767, 7533300, 15201137)
- CALCIUM leads to RASGRP1 (Direct Regulation CALCIUM --+> RASGRP1; 11503142 CalDAG-GEFI and CalDAG-GEFII (identical to RasGRP) are novel, brain-enriched guanine nucleotide exchange factors (GEFs) that can be stimulated by calcium and diacylglycerol and that can activate small GTPases, including Ras and Rap1, molecules increasingly recognized as having signaling functions in neurons.; PMID 11503142)
- CALCIUM leads to RASGRF1 (Direct Regulation CALCIUM --+> RASGRF1; 8756648 We have recently shown that the neuronal exchange factor p140 Ras-GRF becomes activated in vivo in response to elevated calcium levels.; PMID 8756648)
- RAS (NRAS, HRAS, KRAS) needs RASGRP1 (dashed line; Regulation RASGRP1 --+> Ras; 11120810 (CellType: t cell, CellLineName: JURKAT) RasGRP can mediate Ras activation in response to TCR cross-linking in Jurkat T cells and RasGRP overexpression enhances TCR-mediated activation of ERK ( 23 ). 14532295 (CellType: keratinocyte) This result suggests that, although RasGRP1 can directly activate Ras in response to phorbol esters, PKC is still required for the downstream stimulation of the Raf/MEK/ERK pathway. 12070163 (CellType: t cell) Activated RasGRP ( 34 , 35 ) and PKCeta ( 36 , 37 ) in turn stimulate the Ras-ERK-AP-1 and NFkappaB pathways, respectively. 15604236 (CellType: keratinocyte) TPA may activate PLCe through Ras activation, which is mediated by RasGRP1, a TPA-regulated Ras-specific guanine nucleotide exchange factor (GEF) expressed in keratinocytes (13) . 10807788 (CellType: t cell) Here we show that RasGRP, a Ras activator that contains calcium-binding EF hands and a DAG-binding domain, is expressed in T cells. 12782630 Sos and RasGRP proteins are involved in linking the activation of membrane or cytoplasmic tyrosine kinases with the stimulation of Ras GTPases ( 8 ). 10777559 Both Ras-GRF and Ras-GRP/CalDAG-GEFII activate Ras and R-Ras; therefore, these GEFs appear to have two pathways for activation of JNK . 14970203 (CellLineName: WEHI 231) This could be due to synergy between RasGRP1-mediated Ras activation and parallel BCR-initiated signaling pathways not involving Ras activation.; PMID 14970203, 11120810, 14532295, 12070163, 15604236, 10807788, 12782630, 10777559)
- RAF1 needs RAS (NRAS, HRAS, KRAS) (Direct Regulation Ras --+> RAF1; PMID 8710867, 9669024)
- MAP2K1 needs RAF1 (Prot Modification RAF1 --+> MAP2K1; 10693929 (Tissue: cortex, CellType: neural, CellLineName: PC 12) PD098059 blocks activation of MEK1 by Raf (Dudley et al., 1995 ) and reduces NGF-induced differentiation in PC12 cells (Alessi et al., 1995 ; Pang et al., 1995 ), as well as BDNF-induced phosphorylation of extracellular signal-regulated kinase 2 in cortical neurons (Finkbeiner et al., 1997 ). 9885231 (CellType: leukocyte) In turn, Ras activates the serine/threonine kinase Raf. 11 Upon activation, Raf phosphorylates MEK1 and MEK2.; PMID 10693929, 9885231)
- MAP2K2 needs RAF1 (Prot Modification RAF1 --+> MAP2K2; 10026206 Use of the specific MEK1/2 inhibitor, PD98059, which prevents Raf-mediated activation of MEK1/2 ( 42 ), allowed us to evaluate the role of the MEK/ERK pathway in CD40-mediated induction of IL-1eta and TNFalpha synthesis. 11124968 (CellType: promyelocyte) PMA-induced ERK activation is through a kinase cascade that requires Raf-1-dependent phosphorylation of MEK1/2 on serines 217 and 221 and MEK1/2-dependent phosphorylation of ERK1/2 on threonine 202 and tyrosine 204 ( 26 , 27 ). 7499206 PD 098059 inhibited the activation of MAPKK2 by Raf with a much higher IC value (50 أƒآƒأ‚آ¯أƒآ‚أ‚آ؟أƒآ‚أ‚آ½M) and did not inhibit the phosphorylation of other Raf or MEK kinase substrates, indicating that it exerts its effect by binding to the inactive form of MAPKK1. 11296227 (CellLineName: Sf9) Immunoprecipitated endogenous Raf-1 can phosphorylate MEK1 and -2 in vitro ( Howe et al ., 1992 ; Kyriakis et al ., 1992 ; Marais et al ., 1998 ) and the Raf/MEK/ERK cascade can be reconstituted in vitro using proteins expressed in Sf9 cells ( Macdonald et al ., 1993 ). 7797459 (CellType: fibroblast, CellLineName: PC 12) MEK1 and -2 are activated not only by Raf-1 and B-Raf ( 19 , 20 ) but also by the Mos protooncogene product( 21 , 22 ) , MEK kinase 1 (MEKK1) ( ) ( 23 ) , and other probably distinct, growth factor-stimulated activities( 24 , 25 ) .; PMID 10026206, 11124968, 7499206, 11296227, 7797459)
- MAPK3 needs MAP2K1 (Prot Modification MAP2K1 --+> MAPK3; PMID 15657416, 9724043)
- MAPK1 needs MAP2K1 (Prot Modification MAP2K1 --+> MAPK1; PMID 9891015, 15805288)
- MAPKAPK2 needs MAPK3 (Prot Modification MAPK3 --+> MAPKAPK2; 7592979 In this article we use a recombinant glutathione S -transferase (GST)-MAPKAP kinase 2-fusion protein and various mutants to study the mechanism of activation of MAPKAP kinase 2 by p44 (ERK1) and p38/40 (RK) in vitro . 10753939 The ERK1 and ERK2 activator, MEK1 , has also been observed to activate MAPKAPK2 ( 58 ).; PMID 7592979, 10753939)
- GATA4 needs MAPK3 (Prot Modification MAPK3 --+> GATA4; 10788492 (Organ: heart, CellType: myocyte) In this regard, it is noteworthy that GATA-4 protein has multiple ERK1/2 phosphorylation sites ( 31 ). 14681544 (CellType: cardiomyocyte) In cardiomyocytes, GATA-4 activity is positively regulated via phosphorylation at serine 105 by mitogen-activated kinases (MAPK), ERK1/ERK2, and p38 MAPK ( 90 , 91 ).; PMID 10788492, 14681544)
- ELK4 needs MAPK3 (Prot Modification MAPK3 --+> ELK4; 9130707 Sap-1a is phosphorylated by ERK-1.; PMID 9130707)
- ELK1 needs MAPK3 (Prot Modification MAPK3 --+> ELK1; 11463794 (CellLineName: COS-7) A, phosphorylation of Elk1 by HA-ERK1 and HA-ERK1b. 12498787 Since Erk1 and Erk2 regulate transcription from the Fos serum response element (SRE) by phosphorylating the ternary complex factors Elk-1 and SAP-1 ( Treisman, 1995 ), we examined the effect of integrin ligation on the Fos SRE. 12032150 (Organ: kidney, CellLineName: Madin Darby) In the nucleus, activated ERK1/2 continuously phosphorylate Elk-1, leading to the prolonged expression of c- fos , which results in the expression of several genes such as matrix metalloproteinase (mmp)-9 ; MMP-9 activity is required for the induction of the cell motility response. 11297525 (Tissue: marrow) In addition, the activation of ERK1/2 correlated with increased activation of the downstream transcription factor Elk-1. 11782488 (Tissue: cortex, CellType: neural, CellLineName: PC 12) It was also reported that BMK1 activation is required for neurotrophin stimulation of MEF2C in both cortical neurons and PC12 cells, distinct from ERK1/2-induced activation of Elk1 and CREB transcription factors ( 30 ). 11751459 (Tissue: lymph, CellLineName: reh) On bryo 1 treatment, the activity of ERK2 (p42) rapidly increased, with ERK1 (p44) protein levels remaining constant. p44/42 immunoprecipitates from lysates of bryo 1-treated cells had increased their ability to phosphorylate the transcription factor Elk-1. 10024371 (Organ: liver, Tissue: fat, CellType: eosinophil, CellLineName: CWSV1) Induction of the SRE occurs upon formation of a ternary complex with serum response factor, p62 TCF , and the SRE. 118 ERK1/2 was shown to phosphorylate p62 TCF (also known as elk-1 or SAP-1), resulting in enhanced ternary complex formation. 119 Thus, the SRE present in the c- fos promoter may be regulated by angiotensin II??????stimulated ERK1/2 phosphorylation of p62 TCF , as shown for EGF. 119 Activation of ERK1/2 requires activation of Ras and Raf, events that are regulated by tyrosine phosphorylation.; PMID 11463794, 12498787, 12032150, 11297525, 11782488, 11751459, 10024371)
- SRF needs MAPKAPK2 (Prot Modification MAPKAPK2 --+> SRF; 10318869 MAPKAP Kinase 2 Phosphorylates Serum Response Factor in Vitro and in Vivo * Olaf Heidenreich , Armin Neininger أƒآƒأ‚آ¯أƒآ‚أ‚آ؟أƒآ‚أ‚آ½ ** , Gerhard Schratt , Raymund Zinck أƒآƒأ‚آ¯أƒآ‚أ‚آ؟أƒآ‚أ‚آ½ || , Michael A. 12808055 MAPKAP kinase 2 phosphorylates serum response factor in vitro and in vivo.; PMID 10318869, 12808055)
- SRF -- ELK4 (Binding ELK4 ---- SRF; PMID 11846562, 11406578)
- ELK1 -- SRF (Binding ELK1 ---- SRF; 11053438 (Tissue: serum) Activation of Transcription Factor Elk1 during Thapsigargin-induced pip92 Expression-- Previous studies have shown that serum response element (SRE ) present in the pip92 promoter can interact with recombinant serum response factor (SRF ) and Elk1 proteins forming a tertiary complex ( 16 , 25 ). 11839761 (Tissue: serum) When phosphorylated by ERK2, Elk-1 forms a complex with the serum response factor and binds the serum response promoter element to enhance transcription from the c- fos promoter. 10477597 Also, they phosphorylate Elk1, which interacts with the serum response factor and participates in c- fos activation (reviewed in Refs. 18 and 19 ). 12600988 First, it has been concluded from many transfection (permanent and transient) experiments that the serum response factor-ELK1 complex, likely also including the nearby AP-1 proteins, is required for the optimal transcriptional response to growth factors and to phorbol esters (TPA ). 11245588 The three MAP kinase pathways regulate AP-1 activity both by increasing the transcription of the jun and fos genes and by phosphorylation of newly synthesized AP-1 transcription complexes. c-Fos gene transcription is activated by the cooperative interaction of Elk-1 with the serum response factor (SRF).; PMID 11053438, 11839761, 10477597, 12600988, 11245588)
- MAPKAPK2 needs MAPK1 (Prot Modification MAPK1 --+> MAPKAPK2; 14688255 This co-expression system was used previously in our laboratory to activate GST-RSK CTD ( 21 ), and ERK2 has been reported to activate MK2 ( 26 ). 8995385 (CellType: leukocyte) First, LY294002, which inhibited Erk-1 and 2 but not p38, failed to inhibit MAPKAPK-2. 8900202 (CellLineName: Pam 212) MBP is an efficient substrate for ERK1 and ERK2, whereas GST-cJun (1-169) includes the activating phosphorylation sites Ser-63 and Ser-73, which have been shown to be phosphorylated by SAPK/JNK but not by ERK1, ERK2, or p38 HOG1 ( 3 ). 2 Similarly, hsp27 is an efficient substrate for MAPKAPK2, which in turn is predominantly activated by p38 HOG1, although MAPKAPK2 can also be phosphorylated in vitro by ERK1 and ERK2 ( 29 , 30 ). -- Fig. 2. 14499342 (CellType: neutrophil) ERK phosphorylated MK2 in vitro and activated MK2 in f-methionyl-leucyl-phenylalanine (FMLP)-stimulated neutrophils. 8846784 (CellLineName: KB) In contrast, full-length GST-MAPKAP kinase-2 was phosphorylated at Thr25 (and not activated) by p42 MAPK, suggesting a role for the N-terminal domain in specifying activation by RK in vivo. 10625698 (Organ: ventricle, CellType: myocyte) Activated MAPK interacts with a number of downstream targets, including the p90 ribosomal S6 kinase (p90 Rsk ) ( 19 ) and MAPK-activated protein kinase-2 (MAPKAP-K2 ) ( 20 , 21 ), which are activated by ERK1/2 and p38 MAPK , respectively. 11463795 (Tissue: skeletal muscle, CellType: adipocyte) With respect to alternative non-PLD/PA mechanisms whereby ERK could conceivably activate PKC-eta/ , it has been reported that ERK-activated MAPK-activated kinase-2 ( 34 , 35 ) and MSK-1 ( 36 ) can act like PDK-1 and/or PDK-2 and phosphorylate PKB on serine 308 and threonine 473 residues.; PMID 14688255, 8995385, 8900202, 14499342, 8846784, 10625698, 11463795)
- GATA4 needs MAPK1 (Prot Modification MAPK1 --+> GATA4; 14729955 (CellType: cardiomyocyte) Collectively, these data indicate that ERK2-mediated phosphorylation of serine 105 in GATA4 directly influences DNA binding activity. 15967790 GATA-4 also is phosphorylated by ERK in cardiomyocytes ( 27 ). 12446726 (Organ: heart, CellType: myocyte) Activation of MEK1/ERK1/ERK2 either by agonist stimulation or by expression of a constitutively active form of MEK1 results in phosphorylation of GATA-4 at serine residue 105 ( 38 ). 12239105 (Organ: heart) GATA4 transcriptional activity is stimulated through phosphorylation by ERK1/2 and p38 MAPK, although phosphorylation by GSK3? negatively regulates GATA4 activity. 11827958 (Organ: heart, Tissue: muscle) ERK inhibition with PD98059 (20 ?أƒآƒأ‚آ¯أƒآ‚أ‚آ؟أƒآ‚أ‚آ½ M ) slightly decreased p38-induced GATA-4 binding to BNP gene. 12724418 (Organ: heart, Tissue: muscle, CellLineName: HL-1) Activation of MEK1/ERK1/ERK2 either by agonist stimulation or by expression of a constitutively active form of MEK1 results in phosphorylation of GATA-4 at serine residue 105 ( 38 ).; PMID 14729955, 15967790, 12446726, 12239105, 11827958, 12724418)
- ELK1 needs MAPK1 (Prot Modification MAPK1 --+> ELK1; 10463587 MAP kinase (MAPK/ERK) phosphorylates Elk-1, which is part of the ternary complex factor that binds to the serum response element in the fos promotor; JNK phosphorylates c-Jun, Elk-1, and ATF-2; and p38 kinase phosphorylates both ternary-complex-factor /Elk-1 and ATF-2. 11520792 (CellType: monocyte) TCFs, such as Elk-1, Sap-1, and Fli-1, are targets of the MAPK pathway. 36 , 37 Our data indicated that phosphorylation of Elk-1 by the MEK-ERK1/2 pathway induces Egr-1 expression in LPS-stimulated monocytes and subsequent TF gene expression. 11812784 (Organ: renal, Tissue: stroma, CellType: b cell, CellLineName: JEG3) Activated ERK1/2 phosphorylated Elk-1, which involves in the induction of the growth-related genes, suggesting that stimulative effects of low-dose irradiation were mediated by ERK1/2 activation. 11090049 (Organ: umbilical vein, Tissue: smooth muscle, CellType: fibroblast) Therefore, it has been proposed that Elk1-dependent gene activation can occur independently of SRE/SRF if it can bind to the promoter efficiently. 50 This proposition is supported by the finding that the phosphorylation of Elk1 by ERK2 increases its ability to bind to DNA without interacting with SRF 54 , 55 and by the fact that Elk1 binding is facilitated in transfection experiments with a reporter gene containing multiple high-affinity Elk1 binding sites 40 , 56 or phosphorylation in its C-terminus. 55 , 57 Even though the 9E3/cCAF promoter does not contain an SRE, Elk1 binds to the Elk1 elements and activates transcription, suggesting that thrombin-induced Elk1 activation does not require cooperation with SRF.; PMID 10463587, 11520792, 11812784, 11090049)
- MAPK3 needs MAP2K2 (Prot Modification MAP2K2 --+> MAPK3; 12730329 Two upstream dual specificity enzyme kinases MEK1/MEK2 (MAPKKs) phosphorylate threonine and tyrosine residues of ERK1/2 and initiate an ultrasensitive downstream phosphorylation cascade ( 25 ). 12496361 (Tissue: nerve, CellType: neural) Activated Ras associates with Raf that phosphorylates and activates the mitogen-activated protein (MAP) kinase kinases MEK1 and MEK2, which in turn phosphorylate the MAP kinases ERK1 and ERK2. 12832465 All together, these results indicated that MEK2 is not essential for cell proliferation and ERK1/ERK2 activation in response to mitogens. 12584202 Because MEK1/2 phosphorylates and activates p42/p44MAPK, the inhibitor would be expected to inhibit the phosphorylation of p42/p44MAPK and their downstream targets. 10650934 Cells were pretreated for 30 min with 10 أƒآƒأ‚آ¯أƒآ‚أ‚آ؟أƒآ‚أ‚آ½ M PD98059, an inhibitor of MEK1 and -2, the MAPK kinases that are responsible for activation of ERK1 and -2. 11238126 (CellLineName: AML) MEK-1/2 activation correlated with ERK-1/2 activation in 7 of 14 AML cell lines and 2 of 5 CML cell lines. 9927426 (CellType: fibroblast, CellLineName: PC 12) Both p42 and p44MAPK are activated by dual phosphorylation on a threonine and a tyrosine residue, achieved by the dual-specificity kinase MKK1/2. 11983682 (Organ: hippocampal, CellType: neural) Hippocampal neurons were treated with UO126, an inhibitor of MEK1 and MEK2, which can activate ERK1 and ERK2.; PMID 12730329, 12496361, 12832465, 12584202, 10650934, 11238126, 9927426, 11983682)